Pathway: 7,8-dihydroneopterin triphosphate biosynthesis
Organism: Leptospira borgpetersenii serovar Hardjo-bovis (strain L550)

Class: Cofactor biosynthesis

Sub-pathway: 7,8-dihydroneopterin triphosphate from GTP
Step 1 of 1: GTP cyclohydrolase 1, gene folE (LBL_0126), UniProt Q056J8, EC 3.5.4.16
  GTP + H2O = 7,8-dihydroneopterin 3'-triphosphate + formate + H(+) [RHEA:17473]
  Evidence for the pathway: by sequence model
